SynGO synapse annotation of Rims2
Organism: Mus musculus
Type: Gene Ontology causal activity model
Rationale: In cultured RIM1/RIM2 double knockout neurons, there is an about 40% reduction in the number of docked vesicles, as measured by electron microscopy in glutaradehyde fixed cultures. Due to their high homology, the synaptic functions of RIM1 and RIM2 are assumed to be redundant (Han 2015).. Experimental description: We cultured neurons from newborn conditional double KO mice and infected these neurons with lentiviruses expressing EGFP-tagged active or inactive cre-recombinases.
Gene products: Rims2

Annotated activities:
1. activity of Rims2 [cell-based assay, electron microscopy, knockout: PMID 21241895]
   part of: obsolete synaptic vesicle docking (occurs in glutamatergic synapse (part of hippocampal formation)) [PMID 21241895]